Isopentenyl diphosphate biosynthesis via DXP pathway in Bifidobacterium longum (strain DJO10A)

Class: Isoprenoid biosynthesis

Sub-pathway: isopentenyl diphosphate from 1-deoxy-D-xylulose 5-phosphate
Step 1 of 6: 1-deoxy-D-xylulose 5-phosphate reductoisomerase, gene dxr (BLD_0115), UniProt B3DQ62, EC 1.1.1.267
  1-deoxy-D-xylulose 5-phosphate + NADPH + H(+) => 2-C-methyl-D-erythritol 4-phosphate + NADP(+) [RHEA:13717]
  Cofactors: Mg(2+), Mn(2+)
  Function: Catalyzes the NADPH-dependent rearrangement and reduction of 1-deoxy-D-xylulose-5-phosphate (DXP) to 2-C-methyl-D-erythritol 4-phosphate (MEP).
  Evidence for the pathway: by sequence model
Step 2 of 6: 2-C-methyl-D-erythritol 4-phosphate cytidylyltransferase, gene ispD (BLD_1082), UniProt B3DTQ9, EC 2.7.7.60
  2-C-methyl-D-erythritol 4-phosphate + CTP + H(+) = 4-CDP-2-C-methyl-D-erythritol + diphosphate [RHEA:13429]
  Evidence for the pathway: by sequence model
Step 3 of 6: 4-diphosphocytidyl-2-C-methyl-D-erythritol kinase, gene ispE (BLD_1451), UniProt B3DP37, EC 2.7.1.148
  4-CDP-2-C-methyl-D-erythritol + ATP = 4-CDP-2-C-methyl-D-erythritol 2-phosphate + ADP + H(+) [RHEA:18437]
  Evidence for the pathway: by sequence model
